Pathway: D-alanine biosynthesis
Organism: Streptococcus thermophilus (strain ATCC BAA-250 / LMG 18311)

Class: Amino-acid biosynthesis

Sub-pathway: D-alanine from L-alanine
Step 1 of 1: Alanine racemase, gene alr (stu1726), UniProt Q5M2S7, EC 5.1.1.1
  L-alanine = D-alanine [RHEA:20249]
  Cofactors: pyridoxal 5'-phosphate
  Function: Catalyzes the interconversion of L-alanine and D-alanine. May also act on other amino acids.
  Evidence for the pathway: by sequence model
